With the success in the synthesis of the diol 12, selective protection of the C-16 axial hydroxymethyl group in preference to the equatorial hydroxymethyl group was achieved with dichlorodicyanobenzoquinone (DDQ)-mediated oxidation
Enantiospecific Total Synthesis of the Important Biogenetic Intermediates Along the Ajmaline Pathway, (+)-Polyneuridine and (+)-Polyneuridine Aldehyde, as well as 16-Epi-Vellosimine and Macusine A. Wenyuan Yin, et al. J Org Chem. ;75(10):3339-3349. PMC3188852, F10

With the success in the synthesis of the diol 12, selective protection of the C-16 axial hydroxymethyl group in preference to the equatorial hydroxymethyl group was achieved with dichlorodicyanobenzoquinone (DDQ)-mediated oxidation. As illustrated in , following a process developed earlier in this laboratory, the diol 12 was treated with DDQ in anhydrous THF to give the ether 34, which permitted further modification of the equatorial hydroxymethyl group. The hydroxymethyl group which remained was converted into the methyl ester 35 via the 2 steps detailed below. Various oxidative reagents (i.e., TPAP, Dess-Martin periodinate, and benzeneselenic anhydride) were employed to furnish the equatorial aldehyde 36; however, most of these efforts resulted in the decomposition of the starting material or cleavage of the C(6)–C(17)-oxygen bridge. Again, the conditions of the Corey-Kim oxidation could be employed successfully in this system; the monol 34 was converted into the equatorial aldehyde 35 in 90% yield. The aldehyde function of intermediate 35 was then oxidized to the methyl ester 36 with I2, and KOH in MeOH, following the work of Yamamoto et al.,, This illustrated atom economy at its best. After oxidative formation of the α-methyl ester 36 at C-16, the ether bond was reductively cleaved with TFA/Et3SiH in 85% yield to provide polyneuridine (8) [FTIR 3267 cm−1(OH), 1736 cm−1(CO2Me)] (). As illustrated in , the spectral data of polyneuridine were in excellent agreement with the natural product., Furthermore, the important biogenetic intermediate, polyneuridine aldehyde (6) [FTIR 1731cm−1(CO2Me), 1707cm−1(CHO)] was then obtained by a second Corey-Kim oxidation (). Consequently, aldehyde 6 could be prepared from D-(+)-tryptophan methyl ester (14) in 13 reaction vessels in 14.1% overall yield. Reduction of polyneuridine aldehyde 6 with sodium borohydride returned polyneuridine 8, which confirmed the presence of the aldehyde moiety in 6. Finally, quarternization of the Nb nitrogen function in polyneuridine (8) with MeI provided the Nb-methiodide salt, macusine A (9) in 80% yield. This was the first total synthesis of these three alkaloids and was accomplished in stereospecific fashion.
